HOG and PKA pathways collaborate to regulate glycogen and trehalose metabolism for cell wall polysaccharide precursor biosynthesis during osmotic stress conditions
Protein Kinase A and High-Osmolarity Glycerol Response Pathways Cooperatively Control Cell Wall Carbohydrate Mobilization in Aspergillus fumigatus. Leandro José de Assis, et al. mBio. 2018 Nov-Dec;9(6):e01952-18. PMC6299480, F6

The HOG and PKA pathways collaborate to regulate glycogen and trehalose metabolism for cell wall polysaccharide precursor biosynthesis during osmotic stress conditions. In the absence of osmotic stress, the PkaR and PkaC1 subunits form a protein complex with the HOG MAPK kinases SakA and MpkC. Upon the detection of osmotic stress, the HOG MAPK cascade is activated, signaling to Pbs2, which in turn phosphorylates SakA. The active SakA acts upon the PKA regulatory subunit, resulting in the dissociation of PkaR from the complex and the activation of PkaC1. The MpkC-SakA-PkaC1 complex can now control trehalose and glycogen metabolism to counteract the osmotic stress via two distinct pathways: (a) indirectly, through controlling the transcription factor of the carbon catabolite repression CreA that regulates the expression of genes encoding enzymes required for glycogen and trehalose utilization; and (b) directly, through controlling the activity of enzymes involved in glycogen and trehalose metabolism. The degradation of glycogen and trehalose results in the release of glucose, serving as a precursor for chitin, glucan, and galactomannan biosynthesis, through a variety of enzymatic steps. The chitin and galactomannan biosynthetic pathways were predicted based on homology with Saccharomyces cerevisiae using the BioCyc Pathway/Genome Database Collection website. Dashed arrows depict several steps in the pathway. TphA, trehalase phosphorylase; TslA/B, trehalose 6-phosphate synthase; HxkA, hexokinase; GlkA, glucokinase; PgmA/B, phosphoglucomutase; GalF, UTP-glucose-1-phosphate uridylyltransferase; Fks1, β-1,3-glucan synthase; GdbA, glycogen debranching enzyme; and GsyA, glycogen synthase.

Possible Homo sapiens genes, matched automatically to the figure's text: MAPK14, MAP2K3, MAP2K5, MAP2K6, MAPK8, MAPK10, MAPK13, MAPK12, MAPK1, MAPK3, MAP2K4, MAPK9, MAP2K7, MAPK11
